Cobyrinate (cpd03421) in ModelSEED biochemistry

formula C45H54CoN4O14, charge -4, mass 932.0; SMILES CC1=C2N=C(C=C3N=C(C(C)=C4[N-][C@@](C)([C@@H]5N=C1[C@](C)(CCC(=O)[O-])[C@H]5CC(=O)[O-])[C@@](C)(CC(=O)O)[C@@H]4CCC(=O)[O-])[C@@](C)(CC(=O)O)[C@@H]3CCC(=O)[O-])C(C)(C)[C@@H]2CCC(=O)[O-].[Co+2]; InChIKey ZRAQEEAQQLYOBK-OKJGWHJPSA-H

Synonyms: 3,3',3'',3'''-{[(1R,2S,3S,7S,8S,17R,18R,19R)-2,7,18-tris(carboxylatomethyl)-1,2,5,7,12,12,15,17-octamethylcorrin-3,8,13,17-tetrayl-kappa(4)N(21),N(22),N(23),N(24)]tetrapropanoato}cobalt(II); Cob(II)yrinate; Cob(II)yrinic acid; Cobyrinic acid; cob(II)yrinate; cob(II)yrinate hexaanion; cobyrinic acid

KEGG C05773; MetaCyc CPD-9049; ChEBI 58894; BiGG cobya

Formed in:
- H+ + Cobalt-precorrin 8 <=> Cobyrinate (rxn04052, EC 5.4.1.2, 5.4.99.60)
- 2 L-Glutamate + Cob(II)yrinate diamide => 2 H2O + 2 ATP + 2 L-Glutamine + Cobyrinate (rxn04053, EC 6.3.1.-)
- 2 H+ + cobalt-precorrin-8x <=> Cobyrinate (rxn25132, EC 5.4.99.60)
Consumed in:
- 6 NH3 + 1-Aminopropan-2-ol + Cobyrinate <=> 7 H2O + 2 H+ + Cobinamide (rxn03385)
- 2 H2O + 2 ATP + 2 L-Glutamine + Cobyrinate <=> 2 ADP + 2 Phosphate + 2 L-Glutamate + 2 H+ + Cob(II)yrinate diamide (rxn06979, EC 6.3.5.11)
- H2O + 2 ATP + 2 L-Glutamine + Cobyrinate <=> 2 ADP + PPi + 2 L-Glutamate + H+ + Cob(II)yrinate diamide (rxn10483)
- H2O + ATP + L-Glutamine + Cobyrinate <=> ADP + Phosphate + L-Glutamate + H+ + Cobyrinate c-monamide (rxn16440, EC 6.3.5.11)
- 6 NH3 + Cobyrinate + 1-Aminopropan-2-ol <=> 7 H2O + 2 H+ + Cobinamide (rxn39476)
- H2O + ATP + L-Glutamine + Cobyrinate <=> ADP + Phosphate + L-Glutamate + 2 H+ + cob(II)yrinate c-monoamide (rxn41032)